Curated chemical-gene interactions, Comparative Toxicogenomics Database
Organism: Chrysemys picta

Interactions in context:
- the compound inhibits the reaction [[6-fluorotestosterone co-treated with Norgestrel] binds to and results in increased activity of AR protein] (PMID 33049310)

Compound: dimethomorph (MeSH C076154)
